Reactions recorded in HMDB (Homo sapiens)

5-[(E)-2-{4-[6-(2,4-dihydroxybenzoyl)-5-(2,4-dihydroxyphenyl)-3-methylcyclohex-2-en-1-yl]-3,5-dihydroxyphenyl}ethenyl]benzene-1,2,4-triol = 6-{5-[(E)-2-{4-[6-(2,4-dihydroxybenzoyl)-5-(2,4-dihydroxyphenyl)-3-methylcyclohex-2-en-1-yl]-3,5-dihydroxyphenyl}ethenyl]-2,4-dihydroxyphenoxy}-3,4,5-trihydroxyoxane-2-carboxylic acid
5-[(E)-2-{4-[6-(2,4-dihydroxybenzoyl)-5-(2,4-dihydroxyphenyl)-3-methylcyclohex-2-en-1-yl]-3,5-dihydroxyphenyl}ethenyl]benzene-1,2,4-triol = 6-{2-[6-(2,4-dihydroxybenzoyl)-5-(2,4-dihydroxyphenyl)-3-methylcyclohex-2-en-1-yl]-3-hydroxy-5-[(E)-2-(2,4,5-trihydroxyphenyl)ethenyl]phenoxy}-3,4,5-trihydroxyoxane-2-carboxylic acid
5-[(E)-2-{4-[6-(2,4-dihydroxybenzoyl)-5-(2,4-dihydroxyphenyl)-3-methylcyclohex-2-en-1-yl]-3,5-dihydroxyphenyl}ethenyl]benzene-1,2,4-triol = 6-{4-[(E)-2-{4-[6-(2,4-dihydroxybenzoyl)-5-(2,4-dihydroxyphenyl)-3-methylcyclohex-2-en-1-yl]-3,5-dihydroxyphenyl}ethenyl]-2,5-dihydroxyphenoxy}-3,4,5-trihydroxyoxane-2-carboxylic acid
5-[(E)-2-{4-[6-(2,4-dihydroxybenzoyl)-5-(2,4-dihydroxyphenyl)-3-methylcyclohex-2-en-1-yl]-3,5-dihydroxyphenyl}ethenyl]benzene-1,2,4-triol = 6-{2-[(E)-2-{4-[6-(2,4-dihydroxybenzoyl)-5-(2,4-dihydroxyphenyl)-3-methylcyclohex-2-en-1-yl]-3,5-dihydroxyphenyl}ethenyl]-4,5-dihydroxyphenoxy}-3,4,5-trihydroxyoxane-2-carboxylic acid
5-[(E)-2-{4-[6-(2,4-dihydroxybenzoyl)-5-(2,4-dihydroxyphenyl)-3-methylcyclohex-2-en-1-yl]-3,5-dihydroxyphenyl}ethenyl]benzene-1,2,4-triol = 6-[4-(2-{2,6-dihydroxy-4-[(E)-2-(2,4,5-trihydroxyphenyl)ethenyl]phenyl}-6-(2,4-dihydroxyphenyl)-4-methylcyclohex-3-ene-1-carbonyl)-3-hydroxyphenoxy]-3,4,5-trihydroxyoxane-2-carboxylic acid
5-[(E)-2-{4-[6-(2,4-dihydroxybenzoyl)-5-(2,4-dihydroxyphenyl)-3-methylcyclohex-2-en-1-yl]-3,5-dihydroxyphenyl}ethenyl]benzene-1,2,4-triol = 6-[2-(2-{2,6-dihydroxy-4-[(E)-2-(2,4,5-trihydroxyphenyl)ethenyl]phenyl}-6-(2,4-dihydroxyphenyl)-4-methylcyclohex-3-ene-1-carbonyl)-5-hydroxyphenoxy]-3,4,5-trihydroxyoxane-2-carboxylic acid
5-[(E)-2-{4-[6-(2,4-dihydroxybenzoyl)-5-(2,4-dihydroxyphenyl)-3-methylcyclohex-2-en-1-yl]-3,5-dihydroxyphenyl}ethenyl]benzene-1,2,4-triol = 6-[4-(5-{2,6-dihydroxy-4-[(E)-2-(2,4,5-trihydroxyphenyl)ethenyl]phenyl}-6-(2,4-dihydroxybenzoyl)-3-methylcyclohex-3-en-1-yl)-3-hydroxyphenoxy]-3,4,5-trihydroxyoxane-2-carboxylic acid
5-[(E)-2-{4-[6-(2,4-dihydroxybenzoyl)-5-(2,4-dihydroxyphenyl)-3-methylcyclohex-2-en-1-yl]-3,5-dihydroxyphenyl}ethenyl]benzene-1,2,4-triol = 6-[2-(5-{2,6-dihydroxy-4-[(E)-2-(2,4,5-trihydroxyphenyl)ethenyl]phenyl}-6-(2,4-dihydroxybenzoyl)-3-methylcyclohex-3-en-1-yl)-5-hydroxyphenoxy]-3,4,5-trihydroxyoxane-2-carboxylic acid
5-[(E)-2-{4-[6-(2,4-dihydroxybenzoyl)-5-(2,4-dihydroxyphenyl)-3-methylcyclohex-2-en-1-yl]-3,5-dihydroxyphenyl}ethenyl]benzene-1,2,4-triol = 5-[(E)-2-(2,4-dihydroxy-5-methoxyphenyl)ethenyl]-2-[6-(2,4-dihydroxybenzoyl)-5-(2,4-dihydroxyphenyl)-3-methylcyclohex-2-en-1-yl]benzene-1,3-diol
5-[6-(2,4-dihydroxyphenyl)-2-{4-[(E)-2-(2,4-dihydroxyphenyl)ethenyl]-2,6-dihydroxyphenyl}-4-methylcyclohex-3-ene-1-carbonyl]benzene-1,2,4-triol = 6-{5-[6-(2,4-dihydroxyphenyl)-2-{4-[2-(2,4-dihydroxyphenyl)ethenyl]-2,6-dihydroxyphenyl}-4-methylcyclohex-3-ene-1-carbonyl]-2,4-dihydroxyphenoxy}-3,4,5-trihydroxyoxane-2-carboxylic acid
5-[6-(2,4-dihydroxyphenyl)-2-{4-[(E)-2-(2,4-dihydroxyphenyl)ethenyl]-2,6-dihydroxyphenyl}-4-methylcyclohex-3-ene-1-carbonyl]benzene-1,2,4-triol = 6-{2-[5-(2,4-dihydroxyphenyl)-3-methyl-6-(2,4,5-trihydroxybenzoyl)cyclohex-2-en-1-yl]-5-[(E)-2-(2,4-dihydroxyphenyl)ethenyl]-3-hydroxyphenoxy}-3,4,5-trihydroxyoxane-2-carboxylic acid
5-[6-(2,4-dihydroxyphenyl)-2-{4-[(E)-2-(2,4-dihydroxyphenyl)ethenyl]-2,6-dihydroxyphenyl}-4-methylcyclohex-3-ene-1-carbonyl]benzene-1,2,4-triol = 6-{4-[(E)-2-{4-[5-(2,4-dihydroxyphenyl)-3-methyl-6-(2,4,5-trihydroxybenzoyl)cyclohex-2-en-1-yl]-3,5-dihydroxyphenyl}ethenyl]-3-hydroxyphenoxy}-3,4,5-trihydroxyoxane-2-carboxylic acid
5-[6-(2,4-dihydroxyphenyl)-2-{4-[(E)-2-(2,4-dihydroxyphenyl)ethenyl]-2,6-dihydroxyphenyl}-4-methylcyclohex-3-ene-1-carbonyl]benzene-1,2,4-triol = 6-{2-[(E)-2-{4-[5-(2,4-dihydroxyphenyl)-3-methyl-6-(2,4,5-trihydroxybenzoyl)cyclohex-2-en-1-yl]-3,5-dihydroxyphenyl}ethenyl]-5-hydroxyphenoxy}-3,4,5-trihydroxyoxane-2-carboxylic acid
5-[6-(2,4-dihydroxyphenyl)-2-{4-[(E)-2-(2,4-dihydroxyphenyl)ethenyl]-2,6-dihydroxyphenyl}-4-methylcyclohex-3-ene-1-carbonyl]benzene-1,2,4-triol = 6-{4-[6-(2,4-dihydroxyphenyl)-2-{4-[(E)-2-(2,4-dihydroxyphenyl)ethenyl]-2,6-dihydroxyphenyl}-4-methylcyclohex-3-ene-1-carbonyl]-2,5-dihydroxyphenoxy}-3,4,5-trihydroxyoxane-2-carboxylic acid
5-[6-(2,4-dihydroxyphenyl)-2-{4-[(E)-2-(2,4-dihydroxyphenyl)ethenyl]-2,6-dihydroxyphenyl}-4-methylcyclohex-3-ene-1-carbonyl]benzene-1,2,4-triol = 6-{2-[6-(2,4-dihydroxyphenyl)-2-{4-[(E)-2-(2,4-dihydroxyphenyl)ethenyl]-2,6-dihydroxyphenyl}-4-methylcyclohex-3-ene-1-carbonyl]-4,5-dihydroxyphenoxy}-3,4,5-trihydroxyoxane-2-carboxylic acid
5-[6-(2,4-dihydroxyphenyl)-2-{4-[(E)-2-(2,4-dihydroxyphenyl)ethenyl]-2,6-dihydroxyphenyl}-4-methylcyclohex-3-ene-1-carbonyl]benzene-1,2,4-triol = 6-[4-(5-{4-[(E)-2-(2,4-dihydroxyphenyl)ethenyl]-2,6-dihydroxyphenyl}-3-methyl-6-(2,4,5-trihydroxybenzoyl)cyclohex-3-en-1-yl)-3-hydroxyphenoxy]-3,4,5-trihydroxyoxane-2-carboxylic acid
5-[6-(2,4-dihydroxyphenyl)-2-{4-[(E)-2-(2,4-dihydroxyphenyl)ethenyl]-2,6-dihydroxyphenyl}-4-methylcyclohex-3-ene-1-carbonyl]benzene-1,2,4-triol = 6-[2-(5-{4-[(E)-2-(2,4-dihydroxyphenyl)ethenyl]-2,6-dihydroxyphenyl}-3-methyl-6-(2,4,5-trihydroxybenzoyl)cyclohex-3-en-1-yl)-5-hydroxyphenoxy]-3,4,5-trihydroxyoxane-2-carboxylic acid
5-[6-(2,4-dihydroxyphenyl)-2-{4-[(E)-2-(2,4-dihydroxyphenyl)ethenyl]-2,6-dihydroxyphenyl}-4-methylcyclohex-3-ene-1-carbonyl]benzene-1,2,4-triol = 2-[6-(2,4-dihydroxy-5-methoxybenzoyl)-5-(2,4-dihydroxyphenyl)-3-methylcyclohex-2-en-1-yl]-5-[(E)-2-(2,4-dihydroxyphenyl)ethenyl]benzene-1,3-diol
5-[6-(2,4-dihydroxybenzoyl)-5-{4-[(E)-2-(2,4-dihydroxyphenyl)ethenyl]-2,6-dihydroxyphenyl}-3-methylcyclohex-3-en-1-yl]benzene-1,2,4-triol = 6-{5-[6-(2,4-dihydroxybenzoyl)-5-{4-[(E)-2-(2,4-dihydroxyphenyl)ethenyl]-2,6-dihydroxyphenyl}-3-methylcyclohex-3-en-1-yl]-2,4-dihydroxyphenoxy}-3,4,5-trihydroxyoxane-2-carboxylic acid
5-[6-(2,4-dihydroxybenzoyl)-5-{4-[(E)-2-(2,4-dihydroxyphenyl)ethenyl]-2,6-dihydroxyphenyl}-3-methylcyclohex-3-en-1-yl]benzene-1,2,4-triol = 6-{2-[6-(2,4-dihydroxybenzoyl)-3-methyl-5-(2,4,5-trihydroxyphenyl)cyclohex-2-en-1-yl]-5-[(E)-2-(2,4-dihydroxyphenyl)ethenyl]-3-hydroxyphenoxy}-3,4,5-trihydroxyoxane-2-carboxylic acid
5-[6-(2,4-dihydroxybenzoyl)-5-{4-[(E)-2-(2,4-dihydroxyphenyl)ethenyl]-2,6-dihydroxyphenyl}-3-methylcyclohex-3-en-1-yl]benzene-1,2,4-triol = 6-{4-[(E)-2-{4-[6-(2,4-dihydroxybenzoyl)-3-methyl-5-(2,4,5-trihydroxyphenyl)cyclohex-2-en-1-yl]-3,5-dihydroxyphenyl}ethenyl]-3-hydroxyphenoxy}-3,4,5-trihydroxyoxane-2-carboxylic acid
5-[6-(2,4-dihydroxybenzoyl)-5-{4-[(E)-2-(2,4-dihydroxyphenyl)ethenyl]-2,6-dihydroxyphenyl}-3-methylcyclohex-3-en-1-yl]benzene-1,2,4-triol = 6-{2-[(E)-2-{4-[6-(2,4-dihydroxybenzoyl)-3-methyl-5-(2,4,5-trihydroxyphenyl)cyclohex-2-en-1-yl]-3,5-dihydroxyphenyl}ethenyl]-5-hydroxyphenoxy}-3,4,5-trihydroxyoxane-2-carboxylic acid
5-[6-(2,4-dihydroxybenzoyl)-5-{4-[(E)-2-(2,4-dihydroxyphenyl)ethenyl]-2,6-dihydroxyphenyl}-3-methylcyclohex-3-en-1-yl]benzene-1,2,4-triol = 6-[4-(2-{4-[(E)-2-(2,4-dihydroxyphenyl)ethenyl]-2,6-dihydroxyphenyl}-4-methyl-6-(2,4,5-trihydroxyphenyl)cyclohex-3-ene-1-carbonyl)-3-hydroxyphenoxy]-3,4,5-trihydroxyoxane-2-carboxylic acid
5-[6-(2,4-dihydroxybenzoyl)-5-{4-[(E)-2-(2,4-dihydroxyphenyl)ethenyl]-2,6-dihydroxyphenyl}-3-methylcyclohex-3-en-1-yl]benzene-1,2,4-triol = 6-[2-(2-{4-[(E)-2-(2,4-dihydroxyphenyl)ethenyl]-2,6-dihydroxyphenyl}-4-methyl-6-(2,4,5-trihydroxyphenyl)cyclohex-3-ene-1-carbonyl)-5-hydroxyphenoxy]-3,4,5-trihydroxyoxane-2-carboxylic acid
5-[6-(2,4-dihydroxybenzoyl)-5-{4-[(E)-2-(2,4-dihydroxyphenyl)ethenyl]-2,6-dihydroxyphenyl}-3-methylcyclohex-3-en-1-yl]benzene-1,2,4-triol = 6-{4-[6-(2,4-dihydroxybenzoyl)-5-{4-[(E)-2-(2,4-dihydroxyphenyl)ethenyl]-2,6-dihydroxyphenyl}-3-methylcyclohex-3-en-1-yl]-2,5-dihydroxyphenoxy}-3,4,5-trihydroxyoxane-2-carboxylic acid
5-[6-(2,4-dihydroxybenzoyl)-5-{4-[(E)-2-(2,4-dihydroxyphenyl)ethenyl]-2,6-dihydroxyphenyl}-3-methylcyclohex-3-en-1-yl]benzene-1,2,4-triol = 6-{2-[6-(2,4-dihydroxybenzoyl)-5-{4-[(E)-2-(2,4-dihydroxyphenyl)ethenyl]-2,6-dihydroxyphenyl}-3-methylcyclohex-3-en-1-yl]-4,5-dihydroxyphenoxy}-3,4,5-trihydroxyoxane-2-carboxylic acid
5-[6-(2,4-dihydroxybenzoyl)-5-{4-[(E)-2-(2,4-dihydroxyphenyl)ethenyl]-2,6-dihydroxyphenyl}-3-methylcyclohex-3-en-1-yl]benzene-1,2,4-triol = 2-[5-(2,4-dihydroxy-5-methoxyphenyl)-6-(2,4-dihydroxybenzoyl)-3-methylcyclohex-2-en-1-yl]-5-[(E)-2-(2,4-dihydroxyphenyl)ethenyl]benzene-1,3-diol
4-(2,4-dihydroxyphenyl)-8-[(E)-2-(2,4-dihydroxyphenyl)ethenyl]-10,18-dihydroxy-14-(hydroxymethyl)-3,5,15-trioxahexacyclo[12.7.1.0²,⁴.0²,¹².0⁶,¹¹.0¹⁶,²¹]docosa-6,8,10,16(21),17,19-hexaen-13-one = 6-(4-{8-[(E)-2-(2,4-dihydroxyphenyl)ethenyl]-10,18-dihydroxy-14-(hydroxymethyl)-13-oxo-3,5,15-trioxahexacyclo[12.7.1.0²,⁴.0²,¹².0⁶,¹¹.0¹⁶,²¹]docosa-6,8,10,16(21),17,19-hexaen-4-yl}-3-hydroxyphenoxy)-3,4,5-trihydroxyoxane-2-carboxylic acid
4-(2,4-dihydroxyphenyl)-8-[(E)-2-(2,4-dihydroxyphenyl)ethenyl]-10,18-dihydroxy-14-(hydroxymethyl)-3,5,15-trioxahexacyclo[12.7.1.0²,⁴.0²,¹².0⁶,¹¹.0¹⁶,²¹]docosa-6,8,10,16(21),17,19-hexaen-13-one = 6-(2-{8-[(E)-2-(2,4-dihydroxyphenyl)ethenyl]-10,18-dihydroxy-14-(hydroxymethyl)-13-oxo-3,5,15-trioxahexacyclo[12.7.1.0²,⁴.0²,¹².0⁶,¹¹.0¹⁶,²¹]docosa-6,8,10,16(21),17,19-hexaen-4-yl}-5-hydroxyphenoxy)-3,4,5-trihydroxyoxane-2-carboxylic acid
4-(2,4-dihydroxyphenyl)-8-[(E)-2-(2,4-dihydroxyphenyl)ethenyl]-10,18-dihydroxy-14-(hydroxymethyl)-3,5,15-trioxahexacyclo[12.7.1.0²,⁴.0²,¹².0⁶,¹¹.0¹⁶,²¹]docosa-6,8,10,16(21),17,19-hexaen-13-one = 6-{[4-(2,4-dihydroxyphenyl)-8-[(E)-2-(2,4-dihydroxyphenyl)ethenyl]-18-hydroxy-14-(hydroxymethyl)-13-oxo-3,5,15-trioxahexacyclo[12.7.1.0²,⁴.0²,¹².0⁶,¹¹.0¹⁶,²¹]docosa-6,8,10,16(21),17,19-hexaen-10-yl]oxy}-3,4,5-trihydroxyoxane-2-carboxylic acid
4-(2,4-dihydroxyphenyl)-8-[(E)-2-(2,4-dihydroxyphenyl)ethenyl]-10,18-dihydroxy-14-(hydroxymethyl)-3,5,15-trioxahexacyclo[12.7.1.0²,⁴.0²,¹².0⁶,¹¹.0¹⁶,²¹]docosa-6,8,10,16(21),17,19-hexaen-13-one = 6-{4-[(E)-2-[4-(2,4-dihydroxyphenyl)-10,18-dihydroxy-14-(hydroxymethyl)-13-oxo-3,5,15-trioxahexacyclo[12.7.1.0²,⁴.0²,¹².0⁶,¹¹.0¹⁶,²¹]docosa-6,8,10,16(21),17,19-hexaen-8-yl]ethenyl]-3-hydroxyphenoxy}-3,4,5-trihydroxyoxane-2-carboxylic acid
4-(2,4-dihydroxyphenyl)-8-[(E)-2-(2,4-dihydroxyphenyl)ethenyl]-10,18-dihydroxy-14-(hydroxymethyl)-3,5,15-trioxahexacyclo[12.7.1.0²,⁴.0²,¹².0⁶,¹¹.0¹⁶,²¹]docosa-6,8,10,16(21),17,19-hexaen-13-one = 6-{2-[(E)-2-[4-(2,4-dihydroxyphenyl)-10,18-dihydroxy-14-(hydroxymethyl)-13-oxo-3,5,15-trioxahexacyclo[12.7.1.0²,⁴.0²,¹².0⁶,¹¹.0¹⁶,²¹]docosa-6,8,10,16(21),17,19-hexaen-8-yl]ethenyl]-5-hydroxyphenoxy}-3,4,5-trihydroxyoxane-2-carboxylic acid
4-(2,4-dihydroxyphenyl)-8-[(E)-2-(2,4-dihydroxyphenyl)ethenyl]-10,18-dihydroxy-14-(hydroxymethyl)-3,5,15-trioxahexacyclo[12.7.1.0²,⁴.0²,¹².0⁶,¹¹.0¹⁶,²¹]docosa-6,8,10,16(21),17,19-hexaen-13-one = 6-{[4-(2,4-dihydroxyphenyl)-8-[(E)-2-(2,4-dihydroxyphenyl)ethenyl]-10-hydroxy-14-(hydroxymethyl)-13-oxo-3,5,15-trioxahexacyclo[12.7.1.0²,⁴.0²,¹².0⁶,¹¹.0¹⁶,²¹]docosa-6,8,10,16(21),17,19-hexaen-18-yl]oxy}-3,4,5-trihydroxyoxane-2-carboxylic acid
4-(2,4-dihydroxyphenyl)-8-[(E)-2-(2,4-dihydroxyphenyl)ethenyl]-10,18-dihydroxy-14-(hydroxymethyl)-3,5,15-trioxahexacyclo[12.7.1.0²,⁴.0²,¹².0⁶,¹¹.0¹⁶,²¹]docosa-6,8,10,16(21),17,19-hexaen-13-one = {[4-(2,4-dihydroxyphenyl)-8-[(E)-2-(2,4-dihydroxyphenyl)ethenyl]-10,18-dihydroxy-13-oxo-3,5,15-trioxahexacyclo[12.7.1.0²,⁴.0²,¹².0⁶,¹¹.0¹⁶,²¹]docosa-6,8,10,16(21),17,19-hexaen-14-yl]methoxy}sulfonic acid
4-(2,4-dihydroxyphenyl)-8-[(E)-2-(2,4-dihydroxyphenyl)ethenyl]-9,10,18-trihydroxy-14-methyl-3,5,15-trioxahexacyclo[12.7.1.0²,⁴.0²,¹².0⁶,¹¹.0¹⁶,²¹]docosa-6(11),7,9,16(21),17,19-hexaen-13-one = 6-{[4-(2,4-dihydroxyphenyl)-8-[(E)-2-(2,4-dihydroxyphenyl)ethenyl]-10,18-dihydroxy-14-methyl-13-oxo-3,5,15-trioxahexacyclo[12.7.1.0²,⁴.0²,¹².0⁶,¹¹.0¹⁶,²¹]docosa-6(11),7,9,16(21),17,19-hexaen-9-yl]oxy}-3,4,5-trihydroxyoxane-2-carboxylic acid
4-(2,4-dihydroxyphenyl)-8-[(E)-2-(2,4-dihydroxyphenyl)ethenyl]-9,10,18-trihydroxy-14-methyl-3,5,15-trioxahexacyclo[12.7.1.0²,⁴.0²,¹².0⁶,¹¹.0¹⁶,²¹]docosa-6(11),7,9,16(21),17,19-hexaen-13-one = 6-(4-{8-[(E)-2-(2,4-dihydroxyphenyl)ethenyl]-9,10,18-trihydroxy-14-methyl-13-oxo-3,5,15-trioxahexacyclo[12.7.1.0²,⁴.0²,¹².0⁶,¹¹.0¹⁶,²¹]docosa-6(11),7,9,16(21),17,19-hexaen-4-yl}-3-hydroxyphenoxy)-3,4,5-trihydroxyoxane-2-carboxylic acid
4-(2,4-dihydroxyphenyl)-8-[(E)-2-(2,4-dihydroxyphenyl)ethenyl]-9,10,18-trihydroxy-14-methyl-3,5,15-trioxahexacyclo[12.7.1.0²,⁴.0²,¹².0⁶,¹¹.0¹⁶,²¹]docosa-6(11),7,9,16(21),17,19-hexaen-13-one = 6-(2-{8-[(E)-2-(2,4-dihydroxyphenyl)ethenyl]-9,10,18-trihydroxy-14-methyl-13-oxo-3,5,15-trioxahexacyclo[12.7.1.0²,⁴.0²,¹².0⁶,¹¹.0¹⁶,²¹]docosa-6(11),7,9,16(21),17,19-hexaen-4-yl}-5-hydroxyphenoxy)-3,4,5-trihydroxyoxane-2-carboxylic acid
4-(2,4-dihydroxyphenyl)-8-[(E)-2-(2,4-dihydroxyphenyl)ethenyl]-9,10,18-trihydroxy-14-methyl-3,5,15-trioxahexacyclo[12.7.1.0²,⁴.0²,¹².0⁶,¹¹.0¹⁶,²¹]docosa-6(11),7,9,16(21),17,19-hexaen-13-one = 6-{[4-(2,4-dihydroxyphenyl)-8-[(E)-2-(2,4-dihydroxyphenyl)ethenyl]-9,18-dihydroxy-14-methyl-13-oxo-3,5,15-trioxahexacyclo[12.7.1.0²,⁴.0²,¹².0⁶,¹¹.0¹⁶,²¹]docosa-6(11),7,9,16(21),17,19-hexaen-10-yl]oxy}-3,4,5-trihydroxyoxane-2-carboxylic acid
4-(2,4-dihydroxyphenyl)-8-[(E)-2-(2,4-dihydroxyphenyl)ethenyl]-9,10,18-trihydroxy-14-methyl-3,5,15-trioxahexacyclo[12.7.1.0²,⁴.0²,¹².0⁶,¹¹.0¹⁶,²¹]docosa-6(11),7,9,16(21),17,19-hexaen-13-one = 6-{4-[(E)-2-[4-(2,4-dihydroxyphenyl)-9,10,18-trihydroxy-14-methyl-13-oxo-3,5,15-trioxahexacyclo[12.7.1.0²,⁴.0²,¹².0⁶,¹¹.0¹⁶,²¹]docosa-6(11),7,9,16(21),17,19-hexaen-8-yl]ethenyl]-3-hydroxyphenoxy}-3,4,5-trihydroxyoxane-2-carboxylic acid
4-(2,4-dihydroxyphenyl)-8-[(E)-2-(2,4-dihydroxyphenyl)ethenyl]-9,10,18-trihydroxy-14-methyl-3,5,15-trioxahexacyclo[12.7.1.0²,⁴.0²,¹².0⁶,¹¹.0¹⁶,²¹]docosa-6(11),7,9,16(21),17,19-hexaen-13-one = 6-{2-[(E)-2-[4-(2,4-dihydroxyphenyl)-9,10,18-trihydroxy-14-methyl-13-oxo-3,5,15-trioxahexacyclo[12.7.1.0²,⁴.0²,¹².0⁶,¹¹.0¹⁶,²¹]docosa-6(11),7,9,16(21),17,19-hexaen-8-yl]ethenyl]-5-hydroxyphenoxy}-3,4,5-trihydroxyoxane-2-carboxylic acid
4-(2,4-dihydroxyphenyl)-8-[(E)-2-(2,4-dihydroxyphenyl)ethenyl]-9,10,18-trihydroxy-14-methyl-3,5,15-trioxahexacyclo[12.7.1.0²,⁴.0²,¹².0⁶,¹¹.0¹⁶,²¹]docosa-6(11),7,9,16(21),17,19-hexaen-13-one = 6-{[4-(2,4-dihydroxyphenyl)-8-[(E)-2-(2,4-dihydroxyphenyl)ethenyl]-9,10-dihydroxy-14-methyl-13-oxo-3,5,15-trioxahexacyclo[12.7.1.0²,⁴.0²,¹².0⁶,¹¹.0¹⁶,²¹]docosa-6(11),7,9,16(21),17,19-hexaen-18-yl]oxy}-3,4,5-trihydroxyoxane-2-carboxylic acid
4-(2,4-dihydroxyphenyl)-8-[(E)-2-(2,4-dihydroxyphenyl)ethenyl]-10,18,19-trihydroxy-14-methyl-3,5,15-trioxahexacyclo[12.7.1.0²,⁴.0²,¹².0⁶,¹¹.0¹⁶,²¹]docosa-6,8,10,16(21),17,19-hexaen-13-one = 6-{[4-(2,4-dihydroxyphenyl)-8-[(E)-2-(2,4-dihydroxyphenyl)ethenyl]-10,18-dihydroxy-14-methyl-13-oxo-3,5,15-trioxahexacyclo[12.7.1.0²,⁴.0²,¹².0⁶,¹¹.0¹⁶,²¹]docosa-6,8,10,16,18,20-hexaen-19-yl]oxy}-3,4,5-trihydroxyoxane-2-carboxylic acid
4-(2,4-dihydroxyphenyl)-8-[(E)-2-(2,4-dihydroxyphenyl)ethenyl]-10,18,19-trihydroxy-14-methyl-3,5,15-trioxahexacyclo[12.7.1.0²,⁴.0²,¹².0⁶,¹¹.0¹⁶,²¹]docosa-6,8,10,16(21),17,19-hexaen-13-one = 6-(4-{8-[(E)-2-(2,4-dihydroxyphenyl)ethenyl]-10,18,19-trihydroxy-14-methyl-13-oxo-3,5,15-trioxahexacyclo[12.7.1.0²,⁴.0²,¹².0⁶,¹¹.0¹⁶,²¹]docosa-6,8,10,16(21),17,19-hexaen-4-yl}-3-hydroxyphenoxy)-3,4,5-trihydroxyoxane-2-carboxylic acid
4-(2,4-dihydroxyphenyl)-8-[(E)-2-(2,4-dihydroxyphenyl)ethenyl]-10,18,19-trihydroxy-14-methyl-3,5,15-trioxahexacyclo[12.7.1.0²,⁴.0²,¹².0⁶,¹¹.0¹⁶,²¹]docosa-6,8,10,16(21),17,19-hexaen-13-one = 6-(2-{8-[(E)-2-(2,4-dihydroxyphenyl)ethenyl]-10,18,19-trihydroxy-14-methyl-13-oxo-3,5,15-trioxahexacyclo[12.7.1.0²,⁴.0²,¹².0⁶,¹¹.0¹⁶,²¹]docosa-6,8,10,16(21),17,19-hexaen-4-yl}-5-hydroxyphenoxy)-3,4,5-trihydroxyoxane-2-carboxylic acid
4-(2,4-dihydroxyphenyl)-8-[(E)-2-(2,4-dihydroxyphenyl)ethenyl]-10,18,19-trihydroxy-14-methyl-3,5,15-trioxahexacyclo[12.7.1.0²,⁴.0²,¹².0⁶,¹¹.0¹⁶,²¹]docosa-6,8,10,16(21),17,19-hexaen-13-one = 6-{[4-(2,4-dihydroxyphenyl)-8-[(E)-2-(2,4-dihydroxyphenyl)ethenyl]-18,19-dihydroxy-14-methyl-13-oxo-3,5,15-trioxahexacyclo[12.7.1.0²,⁴.0²,¹².0⁶,¹¹.0¹⁶,²¹]docosa-6,8,10,16(21),17,19-hexaen-10-yl]oxy}-3,4,5-trihydroxyoxane-2-carboxylic acid
4-(2,4-dihydroxyphenyl)-8-[(E)-2-(2,4-dihydroxyphenyl)ethenyl]-10,18,19-trihydroxy-14-methyl-3,5,15-trioxahexacyclo[12.7.1.0²,⁴.0²,¹².0⁶,¹¹.0¹⁶,²¹]docosa-6,8,10,16(21),17,19-hexaen-13-one = 6-{4-[(E)-2-[4-(2,4-dihydroxyphenyl)-10,18,19-trihydroxy-14-methyl-13-oxo-3,5,15-trioxahexacyclo[12.7.1.0²,⁴.0²,¹².0⁶,¹¹.0¹⁶,²¹]docosa-6,8,10,16(21),17,19-hexaen-8-yl]ethenyl]-3-hydroxyphenoxy}-3,4,5-trihydroxyoxane-2-carboxylic acid
4-(2,4-dihydroxyphenyl)-8-[(E)-2-(2,4-dihydroxyphenyl)ethenyl]-10,18,19-trihydroxy-14-methyl-3,5,15-trioxahexacyclo[12.7.1.0²,⁴.0²,¹².0⁶,¹¹.0¹⁶,²¹]docosa-6,8,10,16(21),17,19-hexaen-13-one = 6-{2-[(E)-2-[4-(2,4-dihydroxyphenyl)-10,18,19-trihydroxy-14-methyl-13-oxo-3,5,15-trioxahexacyclo[12.7.1.0²,⁴.0²,¹².0⁶,¹¹.0¹⁶,²¹]docosa-6,8,10,16(21),17,19-hexaen-8-yl]ethenyl]-5-hydroxyphenoxy}-3,4,5-trihydroxyoxane-2-carboxylic acid
4-(2,4-dihydroxyphenyl)-8-[(E)-2-(2,4-dihydroxyphenyl)ethenyl]-10,18,19-trihydroxy-14-methyl-3,5,15-trioxahexacyclo[12.7.1.0²,⁴.0²,¹².0⁶,¹¹.0¹⁶,²¹]docosa-6,8,10,16(21),17,19-hexaen-13-one = 6-{[4-(2,4-dihydroxyphenyl)-8-[(E)-2-(2,4-dihydroxyphenyl)ethenyl]-10,19-dihydroxy-14-methyl-13-oxo-3,5,15-trioxahexacyclo[12.7.1.0²,⁴.0²,¹².0⁶,¹¹.0¹⁶,²¹]docosa-6,8,10,16,18,20-hexaen-18-yl]oxy}-3,4,5-trihydroxyoxane-2-carboxylic acid
4-(2,4-dihydroxyphenyl)-8-[(E)-2-(2,4-dihydroxyphenyl)ethenyl]-10,17,18-trihydroxy-14-methyl-3,5,15-trioxahexacyclo[12.7.1.0²,⁴.0²,¹².0⁶,¹¹.0¹⁶,²¹]docosa-6,8,10,16(21),17,19-hexaen-13-one = 6-{[4-(2,4-dihydroxyphenyl)-8-[(E)-2-(2,4-dihydroxyphenyl)ethenyl]-10,18-dihydroxy-14-methyl-13-oxo-3,5,15-trioxahexacyclo[12.7.1.0²,⁴.0²,¹².0⁶,¹¹.0¹⁶,²¹]docosa-6,8,10,16(21),17,19-hexaen-17-yl]oxy}-3,4,5-trihydroxyoxane-2-carboxylic acid
4-(2,4-dihydroxyphenyl)-8-[(E)-2-(2,4-dihydroxyphenyl)ethenyl]-10,17,18-trihydroxy-14-methyl-3,5,15-trioxahexacyclo[12.7.1.0²,⁴.0²,¹².0⁶,¹¹.0¹⁶,²¹]docosa-6,8,10,16(21),17,19-hexaen-13-one = 6-(4-{8-[(E)-2-(2,4-dihydroxyphenyl)ethenyl]-10,17,18-trihydroxy-14-methyl-13-oxo-3,5,15-trioxahexacyclo[12.7.1.0²,⁴.0²,¹².0⁶,¹¹.0¹⁶,²¹]docosa-6,8,10,16(21),17,19-hexaen-4-yl}-3-hydroxyphenoxy)-3,4,5-trihydroxyoxane-2-carboxylic acid
4-(2,4-dihydroxyphenyl)-8-[(E)-2-(2,4-dihydroxyphenyl)ethenyl]-10,17,18-trihydroxy-14-methyl-3,5,15-trioxahexacyclo[12.7.1.0²,⁴.0²,¹².0⁶,¹¹.0¹⁶,²¹]docosa-6,8,10,16(21),17,19-hexaen-13-one = 6-(2-{8-[(E)-2-(2,4-dihydroxyphenyl)ethenyl]-10,17,18-trihydroxy-14-methyl-13-oxo-3,5,15-trioxahexacyclo[12.7.1.0²,⁴.0²,¹².0⁶,¹¹.0¹⁶,²¹]docosa-6,8,10,16(21),17,19-hexaen-4-yl}-5-hydroxyphenoxy)-3,4,5-trihydroxyoxane-2-carboxylic acid
4-(2,4-dihydroxyphenyl)-8-[(E)-2-(2,4-dihydroxyphenyl)ethenyl]-10,17,18-trihydroxy-14-methyl-3,5,15-trioxahexacyclo[12.7.1.0²,⁴.0²,¹².0⁶,¹¹.0¹⁶,²¹]docosa-6,8,10,16(21),17,19-hexaen-13-one = 6-{[4-(2,4-dihydroxyphenyl)-8-[(E)-2-(2,4-dihydroxyphenyl)ethenyl]-17,18-dihydroxy-14-methyl-13-oxo-3,5,15-trioxahexacyclo[12.7.1.0²,⁴.0²,¹².0⁶,¹¹.0¹⁶,²¹]docosa-6,8,10,16(21),17,19-hexaen-10-yl]oxy}-3,4,5-trihydroxyoxane-2-carboxylic acid
4-(2,4-dihydroxyphenyl)-8-[(E)-2-(2,4-dihydroxyphenyl)ethenyl]-10,17,18-trihydroxy-14-methyl-3,5,15-trioxahexacyclo[12.7.1.0²,⁴.0²,¹².0⁶,¹¹.0¹⁶,²¹]docosa-6,8,10,16(21),17,19-hexaen-13-one = 6-{4-[(E)-2-[4-(2,4-dihydroxyphenyl)-10,17,18-trihydroxy-14-methyl-13-oxo-3,5,15-trioxahexacyclo[12.7.1.0²,⁴.0²,¹².0⁶,¹¹.0¹⁶,²¹]docosa-6,8,10,16(21),17,19-hexaen-8-yl]ethenyl]-3-hydroxyphenoxy}-3,4,5-trihydroxyoxane-2-carboxylic acid
4-(2,4-dihydroxyphenyl)-8-[(E)-2-(2,4-dihydroxyphenyl)ethenyl]-10,17,18-trihydroxy-14-methyl-3,5,15-trioxahexacyclo[12.7.1.0²,⁴.0²,¹².0⁶,¹¹.0¹⁶,²¹]docosa-6,8,10,16(21),17,19-hexaen-13-one = 6-{2-[(E)-2-[4-(2,4-dihydroxyphenyl)-10,17,18-trihydroxy-14-methyl-13-oxo-3,5,15-trioxahexacyclo[12.7.1.0²,⁴.0²,¹².0⁶,¹¹.0¹⁶,²¹]docosa-6,8,10,16(21),17,19-hexaen-8-yl]ethenyl]-5-hydroxyphenoxy}-3,4,5-trihydroxyoxane-2-carboxylic acid
4-(2,4-dihydroxyphenyl)-8-[(E)-2-(2,4-dihydroxyphenyl)ethenyl]-10,17,18-trihydroxy-14-methyl-3,5,15-trioxahexacyclo[12.7.1.0²,⁴.0²,¹².0⁶,¹¹.0¹⁶,²¹]docosa-6,8,10,16(21),17,19-hexaen-13-one = 6-{[4-(2,4-dihydroxyphenyl)-8-[(E)-2-(2,4-dihydroxyphenyl)ethenyl]-10,17-dihydroxy-14-methyl-13-oxo-3,5,15-trioxahexacyclo[12.7.1.0²,⁴.0²,¹².0⁶,¹¹.0¹⁶,²¹]docosa-6,8,10,16(21),17,19-hexaen-18-yl]oxy}-3,4,5-trihydroxyoxane-2-carboxylic acid
4-(2,4-dihydroxyphenyl)-8-[(E)-2-(2,4-dihydroxyphenyl)ethenyl]-10,18,20-trihydroxy-14-methyl-3,5,15-trioxahexacyclo[12.7.1.0²,⁴.0²,¹².0⁶,¹¹.0¹⁶,²¹]docosa-6,8,10,16,18,20-hexaen-13-one = 6-{[4-(2,4-dihydroxyphenyl)-8-[(E)-2-(2,4-dihydroxyphenyl)ethenyl]-10,18-dihydroxy-14-methyl-13-oxo-3,5,15-trioxahexacyclo[12.7.1.0²,⁴.0²,¹².0⁶,¹¹.0¹⁶,²¹]docosa-6,8,10,16,18,20-hexaen-20-yl]oxy}-3,4,5-trihydroxyoxane-2-carboxylic acid
4-(2,4-dihydroxyphenyl)-8-[(E)-2-(2,4-dihydroxyphenyl)ethenyl]-10,18,20-trihydroxy-14-methyl-3,5,15-trioxahexacyclo[12.7.1.0²,⁴.0²,¹².0⁶,¹¹.0¹⁶,²¹]docosa-6,8,10,16,18,20-hexaen-13-one = 6-(4-{8-[(E)-2-(2,4-dihydroxyphenyl)ethenyl]-10,18,20-trihydroxy-14-methyl-13-oxo-3,5,15-trioxahexacyclo[12.7.1.0²,⁴.0²,¹².0⁶,¹¹.0¹⁶,²¹]docosa-6,8,10,16,18,20-hexaen-4-yl}-3-hydroxyphenoxy)-3,4,5-trihydroxyoxane-2-carboxylic acid
4-(2,4-dihydroxyphenyl)-8-[(E)-2-(2,4-dihydroxyphenyl)ethenyl]-10,18,20-trihydroxy-14-methyl-3,5,15-trioxahexacyclo[12.7.1.0²,⁴.0²,¹².0⁶,¹¹.0¹⁶,²¹]docosa-6,8,10,16,18,20-hexaen-13-one = 6-(2-{8-[(E)-2-(2,4-dihydroxyphenyl)ethenyl]-10,18,20-trihydroxy-14-methyl-13-oxo-3,5,15-trioxahexacyclo[12.7.1.0²,⁴.0²,¹².0⁶,¹¹.0¹⁶,²¹]docosa-6,8,10,16,18,20-hexaen-4-yl}-5-hydroxyphenoxy)-3,4,5-trihydroxyoxane-2-carboxylic acid
4-(2,4-dihydroxyphenyl)-8-[(E)-2-(2,4-dihydroxyphenyl)ethenyl]-10,18,20-trihydroxy-14-methyl-3,5,15-trioxahexacyclo[12.7.1.0²,⁴.0²,¹².0⁶,¹¹.0¹⁶,²¹]docosa-6,8,10,16,18,20-hexaen-13-one = 6-{[4-(2,4-dihydroxyphenyl)-8-[(E)-2-(2,4-dihydroxyphenyl)ethenyl]-18,20-dihydroxy-14-methyl-13-oxo-3,5,15-trioxahexacyclo[12.7.1.0²,⁴.0²,¹².0⁶,¹¹.0¹⁶,²¹]docosa-6,8,10,16,18,20-hexaen-10-yl]oxy}-3,4,5-trihydroxyoxane-2-carboxylic acid
4-(2,4-dihydroxyphenyl)-8-[(E)-2-(2,4-dihydroxyphenyl)ethenyl]-10,18,20-trihydroxy-14-methyl-3,5,15-trioxahexacyclo[12.7.1.0²,⁴.0²,¹².0⁶,¹¹.0¹⁶,²¹]docosa-6,8,10,16,18,20-hexaen-13-one = 6-{4-[(E)-2-[4-(2,4-dihydroxyphenyl)-10,18,20-trihydroxy-14-methyl-13-oxo-3,5,15-trioxahexacyclo[12.7.1.0²,⁴.0²,¹².0⁶,¹¹.0¹⁶,²¹]docosa-6,8,10,16,18,20-hexaen-8-yl]ethenyl]-3-hydroxyphenoxy}-3,4,5-trihydroxyoxane-2-carboxylic acid